Pathway figure: Metabolic engineering of the l-serine biosynthetic pathway improves glutathione production in Saccharomyces cerevisiae
Paper: Metabolic engineering of the l-serine biosynthetic pathway improves glutathione production in Saccharomyces cerevisiae. Jyumpei Kobayashi, et al. Microb Cell Fact. 2022;21:153. PMC9356478, F1
Text mining of the figure suggests these Homo sapiens genes: JAG2, GSX1, ATP8A2, WDTC1, IRF6, GSX2

Caption: The metabolic pathway of the glutathione biosynthesis via l-Ser, l-Cys and Gly biosynthesis in S. cerevisiae. First, 3-phospho-glycerate (3PG) dehydrogenase encoded by SER3 and SER33 converts 3PG to 3-phospho-hydroxypyruvate (3PHP) using the oxidized form of nicotinamide adenine dinucleotide (NAD+) as a cofactor. Second, 3-phosphoserine aminotransferase encoded by SER1 transfers an amino group from l-Glu to the 2-oxo group of 3PHP and produces l-O-phosphoserine (LPS) and 2-oxoglutarate (2OG). Finally, phosphoserine phosphatase encoded by SER2 dephosphorylates LPS to l-Ser. The produced l-Ser is further metabolized to l-Cys and Gly by cystathionine β-synthase encoded by CYS4 and serine hydroxymethyltransferase encoded by SHM2, respectively. Other abbreviations are as follows, 5,10-CH2-THF: (6R)-5,10-methylenetetrahydrofolate; ADP: adenosine diphosphate; ATP: adenosine triphosphate; NADH: reduced form of nicotinamide adenine dinucleotide; Pi: phosphate; H2S: hydrogen sulfide; THF: tetrahydrofolate.
